MNXR103878: RE3339

Reaction: 3-oxo-10(R)-hydroxy-octadeca-6E,8E,12Z-trienoyl-CoA (MNXM162902) + H2O (WATER) = (6E,8E,10R,12Z)-10-Hydroxy-3-oxooctadecatrienoic acid (MNXM163671) + CoA (MNXM727276)
Mass and charge balanced.

The same reaction in each source database:
- BiGG RE3339C (RE3339): Coenzyme A + H+ + 3-oxo-10(R)-hydroxy-octadeca-6E,8E,12Z-trienoate = H2O H2O + 3-oxo-10(R)-hydroxy-octadeca-6E,8E,12Z-trienoyl-CoA
- BiGG RE3339M (RE3339): Coenzyme A + H+ + 3-oxo-10(R)-hydroxy-octadeca-6E,8E,12Z-trienoate = H2O H2O + 3-oxo-10(R)-hydroxy-octadeca-6E,8E,12Z-trienoyl-CoA
- BiGG RE3339X (RE3339): Coenzyme A + H+ + 3-oxo-10(R)-hydroxy-octadeca-6E,8E,12Z-trienoate = H2O H2O + 3-oxo-10(R)-hydroxy-octadeca-6E,8E,12Z-trienoyl-CoA
